Pathway figure: Fasting, nutrient signaling and longevity in yeast
Paper: Intermittent and periodic fasting, longevity and disease. Valter D. Longo, et al. Nat Aging. ;1(1):47-59. PMC8932957, F1

Caption: Starvation conditions in yeast cause a major lifespan extension mediated in large part by the lack of amino acids and sugars. On one hand, amino-acid restriction causes the inactivation of TOR–Pkh–S6k signaling; on the other hand, low glucose levels promote reduced activity of the Ras–adenylate cyclase (Cyr1)–PKA pathway. Both the amino-acid and the sugar pathways converge on and inactivate the serine threonine kinase Rim15. This, in turn, contributes to the activation of stress-resistance transcription factors Gis1, which binds to post diauxic shift (PDS) motif, and Msn2 and Msn4, orthologs of mammalian early growth response protein 1 (EGR1),, which bind to stress-responsive element (STRE) motif.
